Simplified scheme of the metabolic pathways required for converting ribonucleotides to deoxyribonucleotides
Unique Features and Anti-microbial Targeting of Folate- and Flavin-Dependent Methyltransferases Required for Accurate Maintenance of Genetic Information. Hannu Myllykallio, et al. Front Microbiol. 2018;9:918. PMC5954106, F1

Simplified scheme of the metabolic pathways required for converting ribonucleotides to deoxyribonucleotides. A pathway dependent on a recently described ribothymidylate synthase [rTS ()], methylating UMP to free ribothymidylate (rTMP), would be counter-selected, as systematic methylation of structured RNAs would render them non-functional. Three evolutionarily related families of ribonucleotide reductases (RNR) exist that convert ribonucleotides (A, U, C, and G) to corresponding deoxynucleotides (not discussed here). Thymidylate synthases (TS) convert dUMP to dTMP. The two TS families, ThyA and the flavoprotein ThyX, have distinct evolutionary origins. Misincorporation of dUTP by DNA polymerases into the chromosome is counter-selected, as it would result in an increased mutagenesis rate. For details, see the main text. Incorporation of rTMP to tRNA and rRNA, as well as incorporation of dTMP to DNA are indicated. 3x refers to the three homologous families of RNRs. rTDP, ribothymidine diphosphate; rTTP, ribothymidine triphosphate.
